Unique host defense pathway: TRIF mediates both antiviral and antibacterial immune responses
A unique host defense pathway: TRIF mediates both antiviral and antibacterial immune responses. Jinhee Hyun, et al. Microbes Infect. ;15(1):1-10. PMC3537922, F1

In responds to specific ligands for TLR3, TLR4, or DDX1-DDX21-DX36 (DExD/H-box helicase) complexes, an adaptor protein TRIF activates the transcription factors, IRF3, NF-κB and AP-1 to induce various genes. A dsRNA virus is recognized by TLR3 in endosome or DExD/H-box helicase complex in cytosol. TRL3 is located in endoplasmic reticulum (ER) and move to the endosome membrane through UNC93B1. On the other hand, recognition of Gram-negative bacterial LPS induces TLR4 homodimerization, which transmits the signal through MyD88 and TRIF. During this transmission, TLR4 interacts with TRIF using TRAM. These interactions between TLR3 or TLR4-TRAM with TRIF are madiated thorough TIR:TIR hemophilic interactions, which leads to the oligomerization of TRIF. Activated TRIF then binds to TRAF3, leading to self ubiquitination, which is capable to adapt the scaffolding proteins NAP and/or TANK. In addition, an essential IRF kinase TBK1 is recruited to TRIF-TRAF3 complex that phosphorylate IRF3, resulting in nuclear translocation of IRF3. On the other hand, RIP1 associates with TRIF through RHIM:RHIM hemophilic interactions that is mediated by polyubiquitin by TRAF6. During K63 linked ubiqutinilation, RIP1 binds to IKKγ and TAK1, leading to phosphorylation of IKKβ. Activated IKKβ induces degradation of IKBα that allows translocation of NF-κB heterodimer complex of p50 and p65 to the nucleous. Meantime, TAK1 also binds to MAPKs and activate AP-1 transcription. Transcriptional activation of IRF-3 together with activated of NF-κB and AP-1 induces type I IFNs and other proinflmmatory cytokines and chemokines. In addition to the gene expression, TRIF signaling induces cellular apoptosis through RIP1-induced caspase-8 pathway and necrosis thrugh RIP3 by reactive oxigen species (ROS) accumulation. TRIF also interacts with small GTPases that regulate the surface expression of costimulatory molecues and MHC class II in professional APCs.

Candidate Homo sapiens genes, from OCR of the figure and alias matching: CD40, TLR4, TLR3, TRAF3, TRAF6, TANK, TBK1, UNC93B1, IRF3, CD14, TIRAP, MYD88
